AFAP1L2: innate immunity interactions
Curated in InnateDB. Organism: Homo sapiens.

- APP interacts with AFAP1L2 (physical association). protein array, PMID 21832049